Sox14 (MGI:MGI:98362)
GO-CAM causal activity model. Organism: Mus musculus.

Annotated activities:
- Sox14 has DNA-binding transcription factor activity, RNA polymerase II-specific [PMID 22344693]
- Sox14 has chromatin binding [PMID 24105743]
- Sox14 acts causally upstream of or within regulation of neuron migration [PMID 22920256]
- Sox14 acts causally upstream of or within entrainment of circadian clock [PMID 22920256]
- Sox14 acts causally upstream of or within visual perception [PMID 22920256]
- Sox14 has protein binding; input Pou5f1 [PMID 22344693]
Other statements:
- Sox14 (part of transcription regulator complex) [PMID 22344693]